Complex: SCF(COI1) ubiquitin ligase complex, variant CUL1-RBX1A-ASK16
Organism: Arabidopsis thaliana
Complex Portal accession: CPX-1443
Also called: SCF-COI1 ubiquitin-ligase complex; Cullin-RING Ligase 1 complex; Cullin-RING ubiquitin Ligase 1 complex; Cullin-Really Interesting New Gene E3 Ligase 1; Cullin-RING E3 ubiquitin ligase 1; CRL1 complex
Assembly: Heterotetramer

SCF(COI1) is a member of the SCF (Skp1-Cullin-F-box) E3 ubiquitin ligase family, which catalyse the last step of ubiquitination cascade, promoting transfer of ubiquitin from an E2 enzyme to form a covalent bond with a substrate lysine. It perceives jasmonate signal and degrades Jasmonate ZIM Domain (JAZ) proteins, which repress the transcription factor MYC2 (Q39204) that binds to cis-acting elements of jasmonate response genes.

Properties: CUL1 is rigid and elongated and functions as a scaffold in the complex. ASK16 binds to the N-terminal Cullin repeat region 1 of CUL1 (CR1) and acts as an adapter recruiting the F-box protein COI1 which binds jasmonate and the substrate JAZ proteins. RBX1A binds to the C-terminal cullin-homology domain of CUL1 (CH) and recruits the E2 enzyme. N-terminal tri-helical F-box motif of COI1 binds to ASK16 via its C-terminal horseshoe-shaped solenoid domain formed by 18 tandem leucine-rich repeats (LRR). The top surface of the COI1 LRR domain has three long intra-repeat loops (loop-2, loop-12 and loop-14) that are involved in hormone and polypeptide substrate binding. The short Glu200-Val220 sequence of JAZ family protein TIFY10A (Q9LMA8) functions as the JAZ1 degron. Inositol pentakisphosphate functions as a cofactor of COI1 and potentiates jasmonate perception by the complex.

Gene Ontology: jasmonic acid mediated signaling pathway (GO:0009867); response to jasmonic acid (GO:0009753); SCF ubiquitin ligase complex (GO:0019005)

Components:
jasmonates (CHEBI:24937), 1 copy
zinc(2+) (CHEBI:29105), 3 copies
COI1 (Coronatine-insensitive protein 1, UniProt O04197), 1 copy
ASK16 (SKP1-like protein 16, UniProt O81055), 1 copy
RBX1A (RING-box protein 1a, UniProt Q940X7), 1 copy
CUL1 (Cullin-1, UniProt Q94AH6), 1 copy

EC: 2.3.2.27
Evidence: biological system reconstruction evidence based on inference from background scientific knowledge used in manual assertion (ECO:0005547)
References: PMID 20927106, PMID 21554755